# neuropeptide FF receptor 2
KEGG ortholog K08375
Symbol: NPFFR2

[Pathways]
Neuroactive ligand-receptor interaction (map04080)

[Functional classification]
KEGG Orthology (KO) > Brite Hierarchies > Protein families: signaling and cellular processes > G protein-coupled receptors
G protein-coupled receptors > Rhodopsin family > Peptide > Neuropeptide FF

[Genes in model organisms]
Homo sapiens (human): NPFFR2
Mus musculus (house mouse): Npffr2
Drosophila melanogaster (fruit fly): SIFaR
Rattus norvegicus (rat): Npffr2
Danio rerio (zebrafish): npffr2a, 561565

[Cross-references]
GO: 0008188

[References]
Bonini JA et al. Identification and characterization of two G protein-coupled receptors for neuropeptide FF. J Biol Chem 275:39324-31 (2000) doi:10.1074/jbc.M004385200
